L-histidine biosynthesis in Burkholderia cenocepacia (strain ATCC BAA-245 / DSM 16553 / LMG 16656 / NCTC 13227 / J2315 / CF5610) (Burkholderia cepacia (strain J2315))

Class: Amino-acid biosynthesis

Sub-pathway: L-histidine from 5-phospho-alpha-D-ribose 1-diphosphate
Step 1 of 9: ATP phosphoribosyltransferase, gene hisG (BceJ2315_03130), UniProt B4E634, EC 2.4.2.17
  1-(5-phospho-beta-D-ribosyl)-ATP + diphosphate = 5-phospho-alpha-D-ribose 1-diphosphate + ATP [RHEA:18473]
  Location: Cytoplasm
  Function: Catalyzes the condensation of ATP and 5-phosphoribose 1-diphosphate to form N'-(5'-phosphoribosyl)-ATP (PR-ATP). Has a crucial role in the pathway because the rate of histidine biosynthesis seems to be controlled primarily by regulation of HisG enzymatic activity.
  Evidence for the pathway: by sequence model
Step 1 of 9: ATP phosphoribosyltransferase regulatory subunit, gene hisZ (BceJ2315_18370), UniProt B4EAH3
  Location: Cytoplasm
  Function: Required for the first step of histidine biosynthesis. May allow the feedback regulation of ATP phosphoribosyltransferase activity by histidine.
  Evidence for the pathway: by sequence model
Step 2 of 9: Phosphoribosyl-ATP pyrophosphatase, gene hisE (BceJ2315_03220), UniProt B4E643, EC 3.6.1.31
  1-(5-phospho-beta-D-ribosyl)-ATP + H2O = 1-(5-phospho-beta-D-ribosyl)-5'-AMP + diphosphate + H(+) [RHEA:22828]
  Location: Cytoplasm
  Evidence for the pathway: by sequence model
Step 3 of 9: Phosphoribosyl-AMP cyclohydrolase, gene hisI (BceJ2315_03210), UniProt B4E642, EC 3.5.4.19
  1-(5-phospho-beta-D-ribosyl)-5'-AMP + H2O = 1-(5-phospho-beta-D-ribosyl)-5-[(5-phospho-beta-D-ribosylamino)methylideneamino]imidazole-4-carboxamide [RHEA:20049]
  Cofactors: Mg(2+), Zn(2+)
  Location: Cytoplasm
  Function: Catalyzes the hydrolysis of the adenine ring of phosphoribosyl-AMP.
  Evidence for the pathway: by sequence model
Step 4 of 9: 1-(5-phosphoribosyl)-5-[(5-phosphoribosylamino)methylideneamino] imidazole-4-carboxamide isomerase, gene hisA (BceJ2315_03190), UniProt B4E640, EC 5.3.1.16
  1-(5-phospho-beta-D-ribosyl)-5-[(5-phospho-beta-D-ribosylamino)methylideneamino]imidazole-4-carboxamide = 5-[(5-phospho-1-deoxy-D-ribulos-1-ylimino)methylamino]-1-(5-phospho-beta-D-ribosyl)imidazole-4-carboxamide [RHEA:15469]
  Location: Cytoplasm
  Evidence for the pathway: by sequence model
Step 5 of 9: Imidazole glycerol phosphate synthase subunit HisF, gene hisF (BceJ2315_03200), UniProt B4E641, EC 4.3.2.10
  5-[(5-phospho-1-deoxy-D-ribulos-1-ylimino)methylamino]-1-(5-phospho-beta-D-ribosyl)imidazole-4-carboxamide + L-glutamine = D-erythro-1-(imidazol-4-yl)glycerol 3-phosphate + 5-amino-1-(5-phospho-beta-D-ribosyl)imidazole-4-carboxamide + L-glutamate + H(+) [RHEA:24793]
  Location: Cytoplasm
  Evidence for the pathway: by sequence model
Step 6 of 9: Imidazoleglycerol-phosphate dehydratase, gene hisB (BceJ2315_03160), UniProt B4E637, EC 4.2.1.19
  D-erythro-1-(imidazol-4-yl)glycerol 3-phosphate = 3-(imidazol-4-yl)-2-oxopropyl phosphate + H2O [RHEA:11040]
  Location: Cytoplasm
  Evidence for the pathway: by sequence model
